Carnitine biosynthesis in Caenorhabditis elegans
Subsystem of Yilmaz2016 - Genome scale metabolic model - Caenorhabditis elegans (iCEL1273) (BioModels MODEL1604210000), a genome-scale metabolic model of Caenorhabditis elegans. It holds 7 reactions and 27 genes.

1. trimethyllysine dioxygenase
   2-Oxoglutarate + O2 + N6,N6,N6-Trimethyl-L-lysine → 3-Hydroxy-N6,N6,N6-trimethyl-L-lysine + CO2 + Succinate  (mitochondria)
   Genes: gbh-2

2. 3-hydroxy-6-N-trimethyllysine aldolase
   3-Hydroxy-N6,N6,N6-trimethyl-L-lysine → 4-Trimethylammoniobutanal + Glycine  (cytosol)
   Genes: unknown gene

3. 4-Trimethylammoniobutanal:NAD+ 1-oxidoreductase
   4-Trimethylammoniobutanal + H2O + Nicotinamide adenine dinucleotide → 4-Trimethylammoniobutanoate + 2 H+ + Nicotinamide adenine dinucleotide - reduced  (cytosol)
   Genes: (alh-2 or alh-4) or alh-12

4. 4-Trimethylammoniobutanoate,2-oxoglutarate:oxygen oxidoreductase (3-hydroxylating)
   4-Trimethylammoniobutanoate + 2-Oxoglutarate + O2 → CO2 + L-Carnitine + Succinate  (cytosol)
   Genes: gbh-1

5. artificial transformation of peptide to peptidyl-lysine
   Random peptide (special aminoacid carrier) + L-Lysine → Peptidyl-L-lysine + H2O  (cytosol)

6. Protein-lysine methylase
   Peptidyl-L-lysine + 3 S-Adenosyl-L-methionine → Protein N6,N6,N6-trimethyl-L-lysine + 3 S-Adenosyl-L-homocysteine + 3 H+  (cytosol)
   Genes: (set-16 or lin-59 or (met-1 or set-12) or set-2 or met-2 or set-11 or mes-2 or set-23 or (dot-1.1 or dot-1.2 or dot-1.3 or dot-1.4 or dot-1.5) or set-4 or set-1) or (set-13 or set-15 or set-21 or set-32 or set-33 or set-6)

7. Protein lysine peptidase
   Protein N6,N6,N6-trimethyl-L-lysine + H2O → Random peptide (special aminoacid carrier) + N6,N6,N6-Trimethyl-L-lysine  (cytosol)
   Genes: unknown gene